Intrinsic pathway
The Role of Inhibition of Apoptosis in Acute Leukemias and Myelodysplastic Syndrome. Amanda McBride, et al. Front Oncol. 2019;9:192. PMC6445951, F1

Intrinsic pathway. In the resting state, suppressors BCL-2, MCL1, BCL-XL, and BCL-W bind to and inhibit effectors and activators, thus preventing downhill cascade leading to apoptosis. The site of inhibition of key BCL-2 family inhibitors is noted by brackets. In response to stress, sensitizers bind to the suppressors, releasing the inhibitory effect of suppressors on effectors and activators. Thus, conformational change and oligmerization ensues with subsequent MOMP formation and release of cycotochrome C. Cytochrome C and Apaf-1 oligmerize into the apoptosome, leading to activation of caspases and, finally, cell death.

Candidate Mus musculus genes, from OCR of the figure and alias matching: Apaf1, Bax, Bc1
